Organism: Escherichia coli O139:H28 (strain E24377A / ETEC)

Sub-pathway: indole and pyruvate from L-tryptophan
Step 1 of 1: Tryptophanase, gene tnaA (EcE24377A_4217), UniProt A7ZTR3, EC 4.1.99.1
  L-tryptophan + H2O = indole + pyruvate + NH4(+) [RHEA:19553]
  Cofactors: pyridoxal 5'-phosphate
  Evidence for the pathway: by sequence model

Pathway: L-tryptophan degradation via pyruvate pathway (amino-acid degradation) in Escherichia coli O139:H28 (strain E24377A / ETEC).
